Reaction: H+ + NADPH + 5alpha-Androstane-17beta-ol-3-one <-> NADP+ + 5alpha-Androstane-3alpha,17beta-diol (SABIO-RK)

Gallus gallus: alcohol dehydrogenase (NADP+) (EC 1.1.1.2). Source: Isolation and characterization of multiforms of aldehyde reductase in chicken kidney (PMID 6343086).
  - H+ + NADPH + 5alpha-Androstane-17beta-ol-3-one => NADP+ + 5alpha-Androstane-3alpha,17beta-diol; tissue kidney; rate law Michaelis-Menten; pH 6, 25 °C; Vmax 9.667e-06 mol s^-1 g^-1, concentration(NADPH) 8e-05 M, concentration(5alpha-Androstane-17beta-ol-3-one) 0 to 6e-05 M, Km(5alpha-Androstane-17beta-ol-3-one) 0.00011 M
Homo sapiens: With NAD(+) or NADP(+) as acceptor (EC 1.1.1).
  - NADPH + 5alpha-Androstane-17beta-ol-3-one + H+ => NADP+ + 5alpha-Androstane-3alpha,17beta-diol; rate law Michaelis-Menten; recombinant; pH 7, 25 °C; concentration(unknown compound) 0.05 mg/ml, Km(5alpha-Androstane-17beta-ol-3-one) 8.06e-05 ± 2.88e-05 M, kcat/Km(5alpha-Androstane-17beta-ol-3-one) 133.3 M^-1 s^-1, concentration(NADPH) 0.0023 M, kcat 0.011 s^-1, concentration(5alpha-Androstane-17beta-ol-3-one) 3e-06 to 5e-05 M, Vmax 3e-07 ± 8e-08 mol s^-1 g^-1
Homo sapiens: With NAD(+) or NADP(+) as acceptor (EC 1.1.1). Source: Human cytosolic 3alpha-hydroxysteroid dehydrogenases of the aldo-keto reductase superfamily display significant 3beta-hydroxysteroid dehydrogenase activity: implications for steroid hormone metabolism and action (PMID 14672942).
  - 5alpha-Androstane-17beta-ol-3-one + H+ + NADPH => NADP+ + 5alpha-Androstane-3alpha,17beta-diol; recombinant; pH 7, 37 °C; concentration(unknown compound) 0.058 mg/ml, concentration(5alpha-Androstane-17beta-ol-3-one) 4.125e-05 M, specific enz. activity 6.167e-08 mol s^-1 g^-1, kcat 0.002333 s^-1, concentration(NADPH) 0.0023 M
  - NADPH + H+ + 5alpha-Androstane-17beta-ol-3-one => NADP+ + 5alpha-Androstane-3alpha,17beta-diol; recombinant; pH 7, 37 °C; concentration(NADPH) 0.0023 M, concentration(5alpha-Androstane-17beta-ol-3-one) 4.125e-05 M, specific enz. activity 1.268e-06 mol s^-1 g^-1, concentration(unknown compound) 0.062 mg/ml, kcat 0.04683 s^-1
  - 5alpha-Androstane-17beta-ol-3-one + H+ + NADPH => 5alpha-Androstane-3alpha,17beta-diol + NADP+; recombinant; pH 7, 37 °C; concentration(5alpha-Androstane-17beta-ol-3-one) 4.125e-05 M, kcat 0.0025 s^-1, specific enz. activity 6.5e-08 mol s^-1 g^-1, concentration(unknown compound) 0.05 mg/ml, concentration(NADPH) 0.0023 M
  - NADPH + 5alpha-Androstane-17beta-ol-3-one + H+ => NADP+ + 5alpha-Androstane-3alpha,17beta-diol; recombinant; pH 7, 37 °C; concentration(NADPH) 0.0023 M, concentration(5alpha-Androstane-17beta-ol-3-one) 4.125e-05 M, specific enz. activity 1.985e-06 mol s^-1 g^-1, concentration(unknown compound) 0.09 mg/ml, kcat 0.0735 s^-1
  - H+ + 5alpha-Androstane-17beta-ol-3-one + NADPH => 5alpha-Androstane-3alpha,17beta-diol + NADP+; inhibited by Flufenamic acid
  - 5alpha-Androstane-17beta-ol-3-one + H+ + NADPH => 5alpha-Androstane-3alpha,17beta-diol + NADP+; inhibited by Flufenamic acid
  - H+ + 5alpha-Androstane-17beta-ol-3-one + NADPH => NADP+ + 5alpha-Androstane-3alpha,17beta-diol; inhibited by Flufenamic acid
Homo sapiens: With NAD(+) or NADP(+) as acceptor (EC 1.1.1), AKR1C4 (P17516). Source: Human cytosolic hydroxysteroid dehydrogenases of the aldo-keto reductase superfamily catalyze reduction of conjugated steroids: Implications for phase I and phase II steroid hormone metabolism (PMID 19218247).
  - 5alpha-Androstane-17beta-ol-3-one + NADPH => NADP+ + 5alpha-Androstane-3alpha,17beta-diol; rate law Michaelis-Menten; recombinant; pH 7; kcat 0.05133 ± 0.0025 s^-1, concentration(NADPH) 1.2e-05 to 2.5e-05 M, kcat/Km(5alpha-Androstane-17beta-ol-3-one) 2.5e+05 M^-1 s^-1, concentration(unknown compound) 0.0017 mg/ml, Km(5alpha-Androstane-17beta-ol-3-one) 0 to 2e-07 M, concentration(5alpha-Androstane-17beta-ol-3-one) 1e-07 to 5e-05 M
Homo sapiens: With NAD(+) or NADP(+) as acceptor (EC 1.1.1), AKR1C2 (P52895). Source: Human cytosolic hydroxysteroid dehydrogenases of the aldo-keto reductase superfamily catalyze reduction of conjugated steroids: Implications for phase I and phase II steroid hormone metabolism (PMID 19218247).
  - NADPH + 5alpha-Androstane-17beta-ol-3-one => 5alpha-Androstane-3alpha,17beta-diol + NADP+; rate law Michaelis-Menten; recombinant; pH 7; Km(5alpha-Androstane-17beta-ol-3-one) 2.9e-06 ± 2e-07 M, concentration(5alpha-Androstane-17beta-ol-3-one) 1e-07 to 5e-05 M, concentration(unknown compound) 0.0024 mg/ml, concentration(NADPH) 1.2e-05 to 2.5e-05 M, kcat 0.033 ± 0.002 s^-1, kcat/Km(5alpha-Androstane-17beta-ol-3-one) 1.133e+04 M^-1 s^-1
Homo sapiens: retinol dehydrogenase (EC 1.1.1.105), RDH16 (O75452). Source: cDNA cloning and characterization of a new human microsomal NAD+-dependent dehydrogenase that oxidizes all-trans-retinol and 3alpha-hydroxysteroids (PMID 9677409).
  - H+ + 5alpha-Androstane-17beta-ol-3-one + NADPH => NADP+ + 5alpha-Androstane-3alpha,17beta-diol; tissue liver; rate law Michaelis-Menten; recombinant; pH 7.3, 37 °C; concentration(5alpha-Androstane-17beta-ol-3-one) 1e-05 M, Km(NADPH) 2.5e-05 ± 4e-06 M, concentration(NADPH) 0 to 0.001 M
Homo sapiens: carbonyl reductase (NADPH) (EC 1.1.1.184), CBR3 (O75828). Source: Carbonyl reductase from human testis: purification and comparison with carbonyl reductase from human brain and rat testis (PMID 1540623).
  - NADPH + 5alpha-Androstane-17beta-ol-3-one + H+ => NADP+ + 5alpha-Androstane-3alpha,17beta-diol; tissue testis; rate law Michaelis-Menten; 30 °C; concentration(NADPH) 0.0001 M, Km(5alpha-Androstane-17beta-ol-3-one) 5e-05 M
  - H+ + NADPH + 5alpha-Androstane-17beta-ol-3-one => NADP+ + 5alpha-Androstane-3alpha,17beta-diol; tissue brain; rate law Michaelis-Menten; 30 °C; concentration(NADPH) 0.0001 M, Km(5alpha-Androstane-17beta-ol-3-one) 3e-05 M
Homo sapiens: 3alpha-hydroxysteroid dehydrogenase (A-specific) (EC 1.1.1.213).
  - H+ + 5alpha-Androstane-17beta-ol-3-one + NADPH => NADP+ + 5alpha-Androstane-3alpha,17beta-diol; recombinant; pH 7, 30 °C; concentration(NADPH) 0.00015 M, concentration(5alpha-Androstane-17beta-ol-3-one) 5e-06 to 0.0001 M, Km(5alpha-Androstane-17beta-ol-3-one) 7.2e-06 ± 3e-07 M, kcat 0.002 s^-1
  - NADPH + H+ + 5alpha-Androstane-17beta-ol-3-one => NADP+ + 5alpha-Androstane-3alpha,17beta-diol; rate law Michaelis-Menten; recombinant; pH 7, 25 °C; concentration(5alpha-Androstane-17beta-ol-3-one) 3e-06 to 5e-05 M, Vmax 1.04e-07 ± 1.367e-08 mol s^-1 g^-1, kcat 0.003833 s^-1, Km(5alpha-Androstane-17beta-ol-3-one) 2.6e-05 ± 6.6e-06 M, concentration(unknown compound) 0.05 mg/ml, concentration(NADPH) 0.0023 M, kcat/Km(5alpha-Androstane-17beta-ol-3-one) 150 M^-1 s^-1
  - NADP+ + 5alpha-Androstane-3alpha,17beta-diol => 5alpha-Androstane-17beta-ol-3-one + NADPH + H+; rate law Michaelis-Menten; recombinant; pH 7, 25 °C; concentration(5alpha-Androstane-3alpha,17beta-diol) 3.75e-06 to 7.5e-05 M, concentration(NADP+) 0.002 M, Vmax 1.097e-07 ± 2.067e-08 mol s^-1 g^-1, Km(5alpha-Androstane-3alpha,17beta-diol) 2.2e-05 ± 7.5e-06 M, kcat 0.004 s^-1, kcat/Km(5alpha-Androstane-3alpha,17beta-diol) 183.3 M^-1 s^-1
Homo sapiens: 3alpha-hydroxysteroid dehydrogenase (A-specific) (EC 1.1.1.213), AKR1C3 (P42330). Source: Human 3alpha-hydroxysteroid dehydrogenase isoforms (AKR1C1-AKR1C4) of the aldo-keto reductase superfamily: functional plasticity and tissue distribution reveals roles in the inactivation and formation of male and female sex hormones (PMID 10998348).
  - NADPH + H+ + 5alpha-Androstane-17beta-ol-3-one => NADP+ + 5alpha-Androstane-3alpha,17beta-diol; rate law Michaelis-Menten; recombinant; pH 7, 25 °C; Vmax 6.967e-08 ± 4.333e-09 mol s^-1 g^-1, kcat 0.004167 s^-1, Km(5alpha-Androstane-17beta-ol-3-one) 2.62e-05 ± 3.1e-06 M, concentration(unknown compound) 0.05 mg/ml, concentration(5alpha-Androstane-17beta-ol-3-one) 3e-06 to 5e-05 M, concentration(NADPH) 0.0023 M, kcat/Km(5alpha-Androstane-17beta-ol-3-one) 100 M^-1 s^-1
  - NADPH + 5alpha-Androstane-17beta-ol-3-one + H+ => 5alpha-Androstane-3alpha,17beta-diol + NADP+; rate law Michaelis-Menten; recombinant; pH 7, 25 °C; concentration(5alpha-Androstane-17beta-ol-3-one) 3.75e-06 to 7.5e-05 M, Km(5alpha-Androstane-17beta-ol-3-one) 1.98e-05 ± 7.2e-06 M, Vmax 1.183e-07 ± 1.817e-08 mol s^-1 g^-1, concentration(NADPH) 0.0002 M, kcat 0.004333 s^-1, kcat/Km(5alpha-Androstane-17beta-ol-3-one) 220 M^-1 s^-1
Homo sapiens: 3alpha-hydroxysteroid dehydrogenase (A-specific) (EC 1.1.1.213), AKR1C3 (P42330). Source: Expression and characterization of recombinant type 2 3 alpha-hydroxysteroid dehydrogenase (HSD) from human prostate: demonstration of bifunctional 3 alpha/17 beta-HSD activity and cellular distribution (PMID 9415401).
  - H+ + NADPH + 5alpha-Androstane-17beta-ol-3-one => NADP+ + 5alpha-Androstane-3alpha,17beta-diol; tissue prostate; rate law Michaelis-Menten; recombinant; pH 7, 25 °C; kcat/Km(5alpha-Androstane-17beta-ol-3-one) 96.5 M^-1 s^-1, concentration(5alpha-Androstane-17beta-ol-3-one) 3.5e-06 to 5.25e-05 M, kcat 0.001833 ± 0.0005 s^-1, Vmax 4.083e-08 ± 9.833e-09 mol s^-1 g^-1, concentration(NADPH) 0.0002 M, Km(5alpha-Androstane-17beta-ol-3-one) 1.9e-05 ± 7.2e-06 M
  - H+ + NADPH + 5alpha-Androstane-17beta-ol-3-one => NADP+ + 5alpha-Androstane-3alpha,17beta-diol; tissue prostate; rate law Michaelis-Menten; recombinant; pH 7, 37 °C; Vmax 6.967e-08 ± 4.333e-09 mol s^-1 g^-1, kcat 0.003 ± 0.0001667 s^-1, concentration(NADPH) 0.0023 M, Km(5alpha-Androstane-17beta-ol-3-one) 2.62e-05 ± 3.1e-06 M, concentration(5alpha-Androstane-17beta-ol-3-one) 3.8e-06 to 3.82e-05 M, kcat/Km(5alpha-Androstane-17beta-ol-3-one) 114.5 M^-1 s^-1
Homo sapiens: 3alpha-hydroxysteroid dehydrogenase (A-specific) (EC 1.1.1.213), AKR1C2 (P52895). Source: Structure of the human 3alpha-hydroxysteroid dehydrogenase type 3 in complex with testosterone and NADP at 1.25-A resolution (PMID 11514561).
  - NADPH + H+ + 5alpha-Androstane-17beta-ol-3-one => NADP+ + 5alpha-Androstane-3alpha,17beta-diol; tissue prostate; recombinant; pH 7.5, 37 °C; kcat/Km(5alpha-Androstane-17beta-ol-3-one) 2.167e+04 M^-1 s^-1, concentration(NADPH) 0.0001 M, kcat 0.025 s^-1, Km(5alpha-Androstane-17beta-ol-3-one) 1.1e-06 ± 2e-07 M
Homo sapiens: 3alpha-hydroxysteroid dehydrogenase (A-specific) (EC 1.1.1.213), AKR1C2 (P52895). Source: Structural and functional comparison of two human liver dihydrodiol dehydrogenases associated with 3 alpha-hydroxysteroid dehydrogenase activity (PMID 1554355).
  - 5alpha-Androstane-3alpha,17beta-diol + NADP+ => 5alpha-Androstane-17beta-ol-3-one + H+ + NADPH; tissue liver; rate law Michaelis-Menten; pH 7.4, 25 °C; concentration(5alpha-Androstane-3alpha,17beta-diol) 5e-06 M, kcat 0.0006667 s^-1, concentration(NADP+) 0.00025 M
Homo sapiens: 3alpha-hydroxysteroid 3-dehydrogenase (EC 1.1.1.357), AKR1C4 (P17516). Source: Substrate specificity, gene structure, and tissue-specific distribution of multiple human 3 alpha-hydroxysteroid dehydrogenases (PMID 7650035).
  - H+ + NADPH + 5alpha-Androstane-17beta-ol-3-one => 5alpha-Androstane-3alpha,17beta-diol + NADP+; recombinant; pH 7.4, 37 °C; concentration(5alpha-Androstane-17beta-ol-3-one) 1e-06 to 2e-05 M, concentration(NADPH) 0.001 M, Vmax 5.5e-09 ± 5e-10 mol s^-1 g^-1, Km(5alpha-Androstane-17beta-ol-3-one) 1.2e-06 ± 4e-07 M
Homo sapiens: 3alpha-hydroxysteroid 3-dehydrogenase (EC 1.1.1.357), AKR1C3 (P42330). Source: Substrate specificity, gene structure, and tissue-specific distribution of multiple human 3 alpha-hydroxysteroid dehydrogenases (PMID 7650035).
  - NADPH + 5alpha-Androstane-17beta-ol-3-one + H+ => 5alpha-Androstane-3alpha,17beta-diol + NADP+; recombinant; pH 7.4, 37 °C; Km(5alpha-Androstane-17beta-ol-3-one) 1.92e-05 ± 3.3e-06 M, concentration(NADPH) 0.001 M, concentration(5alpha-Androstane-17beta-ol-3-one) 1e-06 to 2e-05 M, Vmax 2.167e-09 ± 3.333e-10 mol s^-1 g^-1
Homo sapiens: 3alpha-hydroxysteroid dehydrogenase (B-specific) (EC 1.1.1.50).
  - H+ + NADPH + 5alpha-Androstane-17beta-ol-3-one => NADP+ + 5alpha-Androstane-3alpha,17beta-diol; rate law Michaelis-Menten; recombinant; pH 7, 25 °C; concentration(5alpha-Androstane-17beta-ol-3-one) 3e-06 to 5e-05 M, concentration(NADPH) 0.0023 M, concentration(unknown compound) 0.05 mg/ml, Km(5alpha-Androstane-17beta-ol-3-one) 8.3e-06 ± 1.5e-06 M, kcat/Km(5alpha-Androstane-17beta-ol-3-one) 3850 M^-1 s^-1, Vmax 8.65e-07 ± 5.167e-08 mol s^-1 g^-1, kcat 0.032 s^-1
  - H+ + NADPH + 5alpha-Androstane-17beta-ol-3-one => NADP+ + 5alpha-Androstane-3alpha,17beta-diol; rate law Michaelis-Menten; recombinant; pH 7, 25 °C; concentration(5alpha-Androstane-17beta-ol-3-one) 3.75e-06 to 7.5e-05 M, Km(5alpha-Androstane-17beta-ol-3-one) 3.4e-06 ± 1e-06 M, kcat/Km(5alpha-Androstane-17beta-ol-3-one) 9767 M^-1 s^-1, Vmax 8.983e-07 ± 4.667e-08 mol s^-1 g^-1, concentration(NADPH) 0.0002 M, kcat 0.03317 s^-1
  - NADP+ + 5alpha-Androstane-3alpha,17beta-diol => 5alpha-Androstane-17beta-ol-3-one + H+ + NADPH; rate law Michaelis-Menten; recombinant; pH 7, 25 °C; kcat/Km(5alpha-Androstane-3alpha,17beta-diol) 3333 M^-1 s^-1, concentration(5alpha-Androstane-3alpha,17beta-diol) 3.75e-06 to 7.5e-05 M, concentration(NADP+) 0.002 M, Km(5alpha-Androstane-3alpha,17beta-diol) 1.05e-05 ± 2.4e-06 M, kcat 0.035 s^-1, Vmax 9.25e-07 ± 8.667e-08 mol s^-1 g^-1
Homo sapiens: 3alpha-hydroxysteroid dehydrogenase (B-specific) (EC 1.1.1.50), AKR1C4 (P17516). Source: Structural and functional comparison of two human liver dihydrodiol dehydrogenases associated with 3 alpha-hydroxysteroid dehydrogenase activity (PMID 1554355).
  - NADP+ + 5alpha-Androstane-3alpha,17beta-diol => NADPH + H+ + 5alpha-Androstane-17beta-ol-3-one; tissue liver; rate law Michaelis-Menten; pH 7.4, 25 °C; Km(5alpha-Androstane-3alpha,17beta-diol) 1.8e-06 M, concentration(NADP+) 0.00025 M, kcat 0.1133 s^-1
Mesocricetus auratus: 3alpha-hydroxysteroid dehydrogenase (A-specific) (EC 1.1.1.213). Source: Demonstration of 3 alpha(17 beta)-hydroxysteroid dehydrogenase distinct from 3 alpha-hydroxysteroid dehydrogenase in hamster liver (PMID 2317205).
  - 5alpha-Androstane-3alpha,17beta-diol + NADP+ => H+ + NADPH + 5alpha-Androstane-17beta-ol-3-one; tissue liver; rate law Michaelis-Menten; pH 7.5, 25 °C; concentration(5alpha-Androstane-3alpha,17beta-diol) 3e-06 to 3e-05 M, kcat/Km(5alpha-Androstane-3alpha,17beta-diol) 8.833e+04 M^-1 s^-1, concentration(NADP+) 0.0005 M, kcat 1.333 s^-1, Km(5alpha-Androstane-3alpha,17beta-diol) 1.5e-05 M
  - H+ + NADPH + 5alpha-Androstane-17beta-ol-3-one => 5alpha-Androstane-3alpha,17beta-diol + NADP+; tissue liver; rate law Michaelis-Menten; pH 7.5, 25 °C; Km(5alpha-Androstane-17beta-ol-3-one) 1.3e-06 M, kcat/Km(5alpha-Androstane-17beta-ol-3-one) 2.667e+05 M^-1 s^-1, concentration(5alpha-Androstane-17beta-ol-3-one) 3e-07 to 2.6e-06 M, concentration(NADPH) 0.0001 M, kcat 0.35 s^-1
Mus musculus: With NAD(+) or NADP(+) as acceptor (EC 1.1.1), Akr1c21 (Q91WR5). Source: Characterization of 17alpha-hydroxysteroid dehydrogenase activity (17alpha-HSD) and its involvement in the biosynthesis of epitestosterone (PMID 16018803).
  - H+ + 5alpha-Androstane-17beta-ol-3-one + NADPH => 5alpha-Androstane-3alpha,17beta-diol + NADP+; tissue spleen; rate law Michaelis-Menten; recombinant; pH 7.3, 37 °C; Vmax 1.167e-08 mol/s, Km(5alpha-Androstane-17beta-ol-3-one) 2e-06 M, Vmax/Km(5alpha-Androstane-17beta-ol-3-one) 0.005 l s^-1, concentration(NADPH) 0.01 M
Mus musculus: carbonyl reductase (NADPH) (EC 1.1.1.184).
  - H+ + 5alpha-Androstane-17beta-ol-3-one + NADPH => 5alpha-Androstane-3alpha,17beta-diol + NADP+; rate law Michaelis-Menten; pH 7, 25 °C; Vmax/Km(5alpha-Androstane-17beta-ol-3-one) 0.3667 katal M^-1 g^-1, Km(5alpha-Androstane-17beta-ol-3-one) 3.6e-05 M, Vmax 1.35e-05 katal g^-1, concentration(NADPH) 0.0001 M
Mus musculus: 3(or 17)alpha-hydroxysteroid dehydrogenase (EC 1.1.1.209), Akr1c21 (Q91WR5). Source: Characterization of two isoforms of mouse 3(17)alpha-hydroxysteroid dehydrogenases of the aldo-keto reductase family (PMID 15577209).
  - NADPH + 5alpha-Androstane-17beta-ol-3-one + H+ => 5alpha-Androstane-3alpha,17beta-diol + NADP+; tissue kidney; rate law Michaelis-Menten; recombinant; pH 7, 25 °C; kcat/Km(5alpha-Androstane-17beta-ol-3-one) 1e+05 M^-1 s^-1, Km(5alpha-Androstane-17beta-ol-3-one) 1e-06 M, concentration(NADPH) 0.0001 M, kcat 0.1033 s^-1
  - NADPH + H+ + 5alpha-Androstane-17beta-ol-3-one => 5alpha-Androstane-3alpha,17beta-diol + NADP+; tissue kidney; rate law Michaelis-Menten; recombinant; pH 7, 25 °C; kcat/Km(5alpha-Androstane-17beta-ol-3-one) 1.333e+05 M^-1 s^-1, concentration(NADPH) 0.0001 M, Km(5alpha-Androstane-17beta-ol-3-one) 1.1e-06 M, kcat 0.1417 s^-1
Mus musculus: 3alpha-hydroxysteroid dehydrogenase (B-specific) (EC 1.1.1.50). Source: Purification and characterization of NADP+-dependent 3 alpha-hydroxysteroid dehydrogenase from mouse liver cytosol (PMID 3170514).
  - NADP+ + 5alpha-Androstane-3alpha,17beta-diol => H+ + NADPH + 5alpha-Androstane-17beta-ol-3-one; tissue liver; rate law Michaelis-Menten; pH 9.5, 25 °C; Km(5alpha-Androstane-3alpha,17beta-diol) 1.6e-05 M, Vmax 0.0001195 mol s^-1 g^-1, concentration(NADP+) 0.00025 M, Vmax/Km(5alpha-Androstane-3alpha,17beta-diol) 8.334 katal M^-1 g^-1
Oryctolagus cuniculus: carbonyl reductase (NADPH) (EC 1.1.1.184).
  - NADPH + 5alpha-Androstane-17beta-ol-3-one + H+ => NADP+ + 5alpha-Androstane-3alpha,17beta-diol; rate law Michaelis-Menten; pH 5.4, 25 °C; Km(5alpha-Androstane-17beta-ol-3-one) 6.1e-05 M, concentration(5alpha-Androstane-17beta-ol-3-one) 0 to 0.001 M, concentration(NADPH) 8e-05 M, Vmax 0.0002683 mol s^-1 g^-1
Rattus norvegicus: 3alpha-hydroxysteroid dehydrogenase (B-specific) (EC 1.1.1.50), Akr1c9 (P23457). Source: Purification and properties of 3 alpha-hydroxysteroid dehydrogenase from rat brain cytosol. Inhibition by nonsteroidal anti-inflammatory drugs and progestins (PMID 2933398).
  - 5alpha-Androstane-17beta-ol-3-one + NADPH + H+ => 5alpha-Androstane-3alpha,17beta-diol + NADP+; tissue brain; rate law Michaelis-Menten; pH 7.4, 37 °C; Vmax 3.611e-07 mol s^-1 g^-1, Km(5alpha-Androstane-3alpha,17beta-diol) 8.27e-06 ± 2e-06 M, concentration(5alpha-Androstane-17beta-ol-3-one) 5e-06 to 4e-05 M, concentration(NADPH) 0.0042 M, concentration(unknown compound) 0.0032 mg/ml
  - 5alpha-Androstane-17beta-ol-3-one + NADPH + H+ => 5alpha-Androstane-3alpha,17beta-diol + NADP+; tissue brain; inhibited by Estradiol-17beta; concentration(5alpha-Androstan-17beta-ol-3-one) 3.5e-05 M, concentration(Enzyme) 0.0032 mg/ml, IC50(Estradiol-17beta) 0.0002 M, Vmax 5.914e-07 mol s^-1 g^-1, concentration(NADPH) 0.0042 M
  - NADPH + 5alpha-Androstane-17beta-ol-3-one + H+ => NADP+ + 5alpha-Androstane-3alpha,17beta-diol; tissue brain; inhibited by Ethynyl estradiol; concentration(5alpha-Androstan-17beta-ol-3-one) 3.5e-05 M, Vmax 5.914e-07 mol s^-1 g^-1, concentration(NADPH) 0.0042 M, IC50(Ethinylestradiol) 0.0002 M, concentration(Enzyme) 0.0032 mg/ml
  - 5alpha-Androstane-17beta-ol-3-one + H+ + NADPH => NADP+ + 5alpha-Androstane-3alpha,17beta-diol; tissue brain; inhibited by Testosterone; concentration(NADPH) 0.0042 M, Vmax 5.914e-07 mol s^-1 g^-1, IC50(Testosterone) 2.5e-05 M, concentration(5alpha-Androstan-17beta-ol-3-one) 3.5e-05 M, concentration(Enzyme) 0.0032 mg/ml
  - 5alpha-Androstane-17beta-ol-3-one + NADPH + H+ => 5alpha-Androstane-3alpha,17beta-diol + NADP+; tissue brain; inhibited by Norethindrone; concentration(NADPH) 0.0042 M, IC50(Norethindrone) 9e-06 M, concentration(Enzyme) 0.0032 mg/ml, Vmax 5.914e-07 mol s^-1 g^-1, concentration(5alpha-Androstan-17beta-ol-3-one) 3.5e-05 M
  - H+ + NADPH + 5alpha-Androstane-17beta-ol-3-one => 5alpha-Androstane-3alpha,17beta-diol + NADP+; tissue brain; inhibited by Progesterone; concentration(5alpha-Androstan-17beta-ol-3-one) 3.5e-05 M, Vmax 5.914e-07 mol s^-1 g^-1, concentration(NADPH) 0.0042 M, concentration(Enzyme) 0.0032 mg/ml, IC50(Progesterone) 7e-06 M
  - 5alpha-Androstane-17beta-ol-3-one + NADPH + H+ => 5alpha-Androstane-3alpha,17beta-diol + NADP+; tissue brain; inhibited by Medroxyprogesterone acetate; concentration(5alpha-Androstan-17beta-ol-3-one) 3.5e-05 M, IC50(Medroxyprogesterone acetate) 2e-07 M, concentration(Enzyme) 0.0032 mg/ml, concentration(NADPH) 0.0042 M, Vmax 5.914e-07 mol s^-1 g^-1
  - 5alpha-Androstane-17beta-ol-3-one + H+ + NADPH => 5alpha-Androstane-3alpha,17beta-diol + NADP+; tissue brain; inhibited by Indomethacin; concentration(Indomethacin) 0 to 5e-05 M, concentration(Enzyme) 0.0032 mg/ml, IC50(Indomethacin) 2e-06 M, Vmax 5.914e-07 mol s^-1 g^-1, concentration(5alpha-Androstan-17beta-ol-3-one) 3.5e-05 M, concentration(NADPH) 0.0042 M
  - 5alpha-Androstane-17beta-ol-3-one + NADPH + H+ => NADP+ + 5alpha-Androstane-3alpha,17beta-diol; tissue brain; inhibited by Flufenamic acid; concentration(NADPH) 0.0042 M, concentration(5alpha-Androstan-17beta-ol-3-one) 3.5e-05 M, concentration(Flufenamic acid) 0 to 2e-05 M, Vmax 5.914e-07 mol s^-1 g^-1, IC50(Flufenamic acid) 1e-05 M, concentration(Enzyme) 0.0032 mg/ml
  - NADPH + 5alpha-Androstane-17beta-ol-3-one + H+ => NADP+ + 5alpha-Androstane-3alpha,17beta-diol; tissue brain; inhibited by Tolmetin; IC50(Tolmetin) 5e-05 M, Vmax 5.914e-07 mol s^-1 g^-1, concentration(Tolmetin) 0 to 0.0001 M, concentration(Enzyme) 0.0032 mg/ml, concentration(5alpha-Androstan-17beta-ol-3-one) 3.5e-05 M, concentration(NADPH) 0.0042 M
  - NADPH + 5alpha-Androstane-17beta-ol-3-one + H+ => NADP+ + 5alpha-Androstane-3alpha,17beta-diol; tissue brain; inhibited by Ibuprofen; IC50(Ibuprofen) 0.0003 M, concentration(Enzyme) 0.0032 mg/ml, concentration(Ibuprofen) 0 to 0.0002 M, concentration(5alpha-Androstan-17beta-ol-3-one) 3.5e-05 M, Vmax 5.914e-07 mol s^-1 g^-1, concentration(NADPH) 0.0042 M
  - H+ + 5alpha-Androstane-17beta-ol-3-one + NADPH => NADP+ + 5alpha-Androstane-3alpha,17beta-diol; tissue brain; inhibited by Salicylate; concentration(NADPH) 0.0042 M, concentration(5alpha-Androstan-17beta-ol-3-one) 3.5e-05 M, concentration(Enzyme) 0.0032 mg/ml, Vmax 5.914e-07 mol s^-1 g^-1, concentration(Salicylate) 0 to 0.01 M, IC50(Salicylate) 0.0008 M
  - H+ + NADPH + 5alpha-Androstane-17beta-ol-3-one => 5alpha-Androstane-3alpha,17beta-diol + NADP+; tissue brain; inhibited by Acetaminophen; Vmax 5.914e-07 mol s^-1 g^-1, concentration(Enzyme) 0.0032 mg/ml, IC50(Acetaminophen) 0.01 M, concentration(Acetaminophen) 0 to 0.01 M, concentration(5alpha-Androstan-17beta-ol-3-one) 3.5e-05 M, concentration(NADPH) 0.0042 M
  - NADPH + H+ + 5alpha-Androstane-17beta-ol-3-one => NADP+ + 5alpha-Androstane-3alpha,17beta-diol; tissue brain; inhibited by Aspirin; concentration(5alpha-Androstan-17beta-ol-3-one) 3.5e-05 M, concentration(Enzyme) 0.0032 mg/ml, IC50(Aspirin) 0.025 M, concentration(NADPH) 0.0042 M, Vmax 5.914e-07 mol s^-1 g^-1, concentration(Aspirin) 0 to 0.01 M
Rattus norvegicus: trans-1,2-dihydrobenzene-1,2-diol dehydrogenase (EC 1.3.1.20). Source: Identity of dihydrodiol dehydrogenase and 3 alpha-hydroxysteroid dehydrogenase in rat but not in rabbit liver cytosol (PMID 6202552).
  - 5alpha-Androstane-17beta-ol-3-one + H+ + NADPH => 5alpha-Androstane-3alpha,17beta-diol + NADP+; tissue liver; rate law Michaelis-Menten; pH 7, 37 °C; concentration(NADPH) 0.0002 M, kcat 0.6 s^-1, concentration(5alpha-Androstane-17beta-ol-3-one) 1e-05 M